(6Z,9Z,12Z,15Z)-octadecatetraenoate + H2O = (10S)-hydroxy-(6Z,12Z,15Z)-octadecatrienoate
Rhea reaction RHEA:75779

Participants:
- (6Z,9Z,12Z,15Z)-octadecatetraenoate: CHEBI:77222; formula C18H27O2, charge -1; SMILES CC/C=C\C/C=C\C/C=C\C/C=C\CCCCC(=O)[O-]
- H2O [water]: CHEBI:15377; formula H2O, charge 0; SMILES O
- (10S)-hydroxy-(6Z,12Z,15Z)-octadecatrienoate [10(S)-hydroxy-(6Z,12Z,15Z)-octadecatrienoate(1−)]: CHEBI:194449; formula C18H29O3, charge -1; SMILES CC/C=C\C/C=C\C[C@@H](O)CC/C=C\CCCCC(=O)[O-]
Reaction SMILES (left to right): CC/C=C\C/C=C\C/C=C\C/C=C\CCCCC(=O)[O-].[H]O[H]>>CC/C=C\C/C=C\C[C@@H](O)CC/C=C\CCCCC(=O)[O-]
Status: approved, chemically balanced.

Enzymes curated in Swiss-Prot (1 proteins, 1 organisms):
- Lactiplantibacillus plantarum (Lactobacillus plantarum): cla-hy, Linoleate hydratase (G9MAP1; physiological direction left-to-right; experimental; PMID:25476761)

Literature: PMID:25476761
